capsanthin and capsorubin biosynthesis

Organisms with evidence: Daucus carota, Citrus, Capsicum annuum
Source: PlantCyc 17.0

Identifier: PWY-5174
Pathway class: C40 Carotenoid Biosynthesis
Linked pathways: antheraxanthin -> superpathway of carotenoid biosynthesis in plants
Expected taxonomic range: Magnoliopsida
References: PMID 7920703, 11094161, 10995282, 15012246, 10205893

Summary:
General information on carotenoids: Carotenoids with cyclic ends are integral constituents of plants, algae and cyanobacteria photosynthetic reaction centers. Animals, including humans, cannot synthesize carotenoids, although they are an essential source of retinoids and vitamin A. These isoprenoids pigments are lipid-soluble and are involved in a variety of functions including: protection against photooxidative stress through energy-dissipation of excess light absorbed by the antenna pigments; light-harvest for photosynthesis; the prominent lutein, as well as zeaxanthin, are involved in the reduction of cataract and macular degeneration; others are exploited as coloring agents in flowers and fruits to attract pollinators (and in industry as food colorant) and agents of seed dispersal; finally they are precursors for the plant growth hormone abscisic acid and vitamin A (for a succinct review of the applications of carotenoids, see [PMID 15012246]). Carotenoids are C40 isoprenoids which consist of eight isoprene units and can be divided in two major groups: carotene and xanthophylls. Carotenes are linear or cyclized hydrocarbons such as lycopene, α-carotene and β-carotene. Xanthophylls are oxygenated derivatives (epoxy, keto or hydroxyl groups) of carotenes; for example: lutein, zeaxanthin. The carotenoid composition varies from species to species; the concentration and composition of xanthophylls are affected by light intensity and the accumulation of specific carotenoids in fruit and flower chromoplasts is a highly, developmentally regulated process [PMID 12232210, 8485401]. Important carotenoids variations are observed during fruit ripening (for review, see [PMID 10205893]). Higher plant chloroplasts typically accumulate lutein, β-carotene, violaxanthin and neoxanthin in the thylakoid membrane-bound photosystems [PMID 1885603]. β-Carotene is generally found in the reaction center where it plays a critical photoprotective role by quenching triplet chlorophyll and singlet oxygen, and can undergo rapid degradation during photooxidation. Adjacent to the reaction centers, in the core complex proteins, β-carotene and lutein can be found [PMID 1885603, 8444169]. Finally, the surrounding antenna complexes contain xanthophylls (lutein, violaxanthin and neoxanthin) [PMID 1885603, 8444169]. In the chromoplasts of ripening fruits and flower petals, and in the chloroplasts of senescing leaves, the carotenoids are found in membranes or in oil bodies or other structures within the stroma. General information on paprika carotenoids: Capsanthin and capsorubin are two disctinctive xanthophylls unique to the Capsicum family. They contain a 'cyclopentane' ring (cyclo- = ring; -pent- = five carbons; -ane = single bonds). These xanthophylls are responsible for the bright red colors of ripe peppers. The major red color in paprika (Capsicum annuum, pepper) comes from the carotenoids capsanthin and capsorubin, while the yellow-orange color is from beta-carotene and violaxanthin. Capsanthin which represents one of the major carotenoid in ripe pepper fruits, contributes up to 60% of the total carotenoids. Capsanthin and capsorubin increase proportionally with increased fruit maturation; capsanthin is the more stable of the two. Both capsanthin and capsorubin have demonstrated significant antioxidant activity. A recent study found that capsanthin's radical-scavenging action was as strong as that of β-carotene, lutein, and zeaxanthin. In addition, it was shown to be more resistant to decomposition, and retained its antioxidant properties longer than the other carotenoids. About 70 - 80% of the capsanthin was found to be 'esterified' with various fatty acids; these esterified xanthophylls were also determined to have antioxidant properties.

Steps:
1. antheraxanthin + 2 reduced ferredoxin [iron-sulfur] cluster + 2 H+ + dioxygen => violaxanthin + 2 oxidized ferredoxin [iron-sulfur] cluster + H2O (EC 1.14.13.90; RXN-7979)
   enzyme: antheraxanthin epoxidase [Capsicum annuum], encoded by ABA2; evidence: PMID 8910532. Note: The pepper zeaxanthin epoxidase cDNA was expressed in E.coli and the enzyme activity was assayed subsequently. The recombinant protein did not directly accept NADPH for epoxidation of cyclohexenyl carotenoids, nor did it operate according to a peroxygenase-based mechanism. Instead, the reducing power of NADPH was transferred to the epoxidase via reduced ferredoxin as shown by reconstitution of epoxidase activity in the presence of NADPH, ferredoxin oxidoreductase, and ferredoxin.
   enzyme: antheraxanthin epoxidase [Arabidopsis thaliana], gene not recorded; located in chloroplast thylakoid; evidence: PMID 11779861, 11058750. Note: The epoxidation reaction of the xanthophyll cycle consists of the conversion of zeaxanthin to antheraxanthin and violaxanthin and is carried out by the zeaxanthin epoxidase. The isolated cDNA for this enzyme from tobacco was used to identify potential epoxidases of other plants. The cDNA of Arabidopsis thaliana (GenBank CAB41869) shows strong sequence homology to lipocalin proteins including the zeaxanthin epoxidase. It has been demonstrated that in Arabidopsis plants defective in osmotic stress-regulated gene induction the LOS6/ABA1 gene encodes a zeaxanthin epoxidase that functions in ABA biosynthesis.
   enzyme: antheraxanthin epoxidase [Nicotiana plumbaginifolia], encoded by ABA2; evidence: PMID 8665840. Note: Analysis of the aba2 mutant indicates the zeaxanthin epoxidase is impaired. Subsequent cDNA cloning of aba2 and expression in E.coli confirmed the zeaxanthin epoxidase enzyme activity of ABA2.
2. violaxanthin => capsorubin (EC 5.3.99.8; RXN-7946)
   enzyme: capsorubin synthase [Capsicum annuum], encoded by CCS; evidence: PMID 7920703
3. antheraxanthin => capsanthin (EC 5.3.99.8; RXN-7947)
   enzyme: capsanthin synthase [Capsicum annuum], encoded by CCS; evidence: PMID 7920703

Genes (2): ABA2, CCS
